Impaired IL-1R1 signaling in T cell leads to Inhibition, Nuclear factor kappa B (NF-kB)
Key event relationship 2002, AOP-Wiki
Upstream event: Impaired IL-1R1 signaling in T cell
Downstream event: Inhibition, Nuclear factor kappa B (NF-kB)

Taxa (evidence): Homo sapiens (high), Mus musculus (high), Rattus norvegicus (high)
Life stages: All life stages (high)
Sex: Unspecific (high)

Part of:
- Impaired IL-1R1 signaling leading to Impaired T-Cell Dependent Antibody Response (AOP 277)

Description:
After binding of IL-1 or IL-1 to IL-1R, IL-1 and IL-1R1 facilitates recruitment of IL-1RacP. Then this trimeric complex rapidly assembles two intracellular signaling proteins, myeloid differentiation primary response gene 88 (MYD88) and interleukin-1 receptor–activated protein kinase (IRAK) 4. IL-1, IL-1RI, IL-RAcP, MYD88, and IRAK4 form a stable IL-1–induced first signaling module. The binding of MyD88 triggers a cascade of kinases that produce a strong pro-inflammatory signal leading to activation of NF-κB.

Weight of evidence:
Mice lacking MYD88 or IRAK4 show severe defects in IL-1 signaling (Adachi et al., 1998; Suzuki et al., 2002). In the cell culture, lacking MYD88 show a block of NF-κB activation by IL-1 (Medzhitov et al., 1998). MyD88 can strongly activate an AP-1 and this activity is inhibited by dominant-negative TRAF6; therefore, MyD88 and TRAF6 are involved in IL-1R-mediated NF-κB activation, and both activate AP-1 (Medzhitov et al., 1998). Similarly, humans with mutations in the IRAK4 gene have defects in IL-1RI and Toll-like receptor (TLR) signaling (Picard et al., 2003).

Biological plausibility:
The initial step in IL-1 signal transduction is a ligand-induced conformational change in the first extracellular domain of the IL-1RI that facilitates recruitment of IL-1RacP (Cavalli et al., 2015). Through conserved cytosolic regions called Toll- and IL-1R–like (TIR) domains (Radons et al., 2003), the trimeric complex rapidly assembles two intracellular signaling proteins, myeloid differentiation primary response gene 88 (MYD88) and interleukin-1 receptor–activated protein kinase (IRAK) 4 (Brikos et al., 2007; Li et al., 2002). IL-1, IL-1RI, IL-RAcP, MYD88, and IRAK4 form a stable IL-1–induced first signaling module. The binding of MyD88 triggers a cascade of kinases that produce a strong pro-inflammatory signal leading to activation of NF-κB reviewed by (Brikos et al., 2007; Weber, Wasiliew and Kracht, 2010).

Empirical evidence:
IL-1Ra blocks IL-1 signaling:
IL-1Ra down modulation of EGF receptor (3 nM of ED50) (Dripps et al., 1991)
IL-1Ra suppression of IL-1-induced endothelial cell-leukocyte adhesion (approximately 10 ng/ml of ED50) (Dripps et al., 1991)
IL-1Ra suppresses rhIL-1a-induced mouse thymocytes proliferation (ED50 almost 3 mg/mL) (Arend et al., 1990)
IL-1Ra competed for binding of 125I-IL-1a to type I IL-1R present on EL4 thymoma cells, 3T3 fibroblasts, hepatocytes, and Chinese hamster ovary cells expressing recombinant mouse type I IL-1R. The IC50 values for IL-1ra binding (ranging from 2 to 4 ng/ml) were similar to those of IL-1a. (McIntyre et al., 1991)
Recombinant mIL-1Ra competitively inhibited 125I-labeled IL-1 alpha binding to murine type I IL-1R present on EL4 6.1 cells (Ki value of 0.21 nM) and antagonized IL-1-stimulated co-mitogenesis in murine thymocytes (0.7 x 10(6)-1.1 x 10(6) units/mg). (Shuck et al., 1991)
Peripheral blood mononuclear cells (PBMC) obtained after completion of the IL-lra infusion synthesized significantly less interleukin 6 ex vivo than PBMC from saline-injected controls. (Granowitz et al., 1992)
Canakinumab (ACZ885, Ilaris):
Canakinumab binds to human IL-1β with high affinity; the antibody-antigen dissociation equilibrium constant is approximately 35–40 pM(Dhimolea, 2010).
The antibody binds to human IL-1β with high affinity (about 40 pmol/l). The antibody was found to neutralize the bioactivity of human IL-1β on primary human fibroblasts in vitro 44.6 pmol/l (7.1 ± 0.56 ng/ml; n = 6) of ED50. Application of Canakinumab intraperitoneally 2 hours before injecting the IL-1β producing cells completely suppressed joint swelling in mouse models of arthritis (0.06 mg/kg of EC50) (Alten et al., 2008).
Primary human fibroblasts are stimulated with recombinant IL-1b or conditioned medium obtained from LPS-stimulated human PBMCs in the presence of various concentrations of Canakinumab or IL-1RA ranging from 6 to 18,000 pM. Supernatant is taken after 16 h stimulation and assayed for IL-6 by ELISA. Canakinumab typically have 1 nM or less of EC50 for inhibition of IL-6 production (Canakinumab Patent Application WO02/16436.)
Rilonacept (IL-1 Trap, Arcalyst):
Incubation of the human MRC5 fibroblastic cell line with IL-1β induces secretion of IL-6. At a constant amount of IL-1β (4 pM), the IC50 of the IL-1 trap is ∼2 pM. Another unique property of the IL-1 trap is that it not only blocks IL-1β, but also blocks IL-1α with high affinity (KD = ∼3 pM; data not shown). The titration curve of IL-1 trap in the presence of 10 pM IL-1β shows an IC50 of 6.5 pM, which corresponds to a calculated KD of 1.5 pM (This affinity is 100 times higher than that of the soluble single component receptor IL-1RI (Economides et al., 2003).
IRAK4 inhibitor:
By reconstituting IRAK-4-deficient cells with wild type or kinase-inactive IRAK-4, it is demonstrated that the kinase activity of IRAK-4 is required for the optimal transduction of IL-1-induced signals, including the activation of IRAK-1, NF-κB, and JNK, and the maximal induction of inflammatory cytokines (Lye et al., 2008).
Various concentrations of kinase-active or kinase-inactive IRAK-4 were transiently overexpressed in IRAK-4-deficient cells that were also transiently transfected with an NF-κB-dependent luciferase reporter and α-galactosidase expression vector. IRAK-4 is recruited to the IL-1R-associated complex 1 min after IL-1β treatment (10 ng/mL). Transfected cells were left untreated or treated with IL-1β (10 ng/ml) for 6 h before luciferase and α-galactosidase activities were measured. The luciferase activity was divided by the α-galactosidase activity, and fold activation was calculated compared with the activity of untreated cells carrying an empty α-vector (normalized as 1). The results demonstrated that kinase-active IRAK-4 dose dependently activates IL-1-mediated NF-κB. Kinase-inactive IRAK-4 expression resulted in severely reduced IL-1 responses and defective NF-κB and JNK activation induced by IL-1 (Lye et al., 2004).

Quantitative understanding:
See Empirical Evidence.

Response-response relationship:
IL-1Ra blocks IL-1 signaling:
Suppression of IL-1-induced IL-1, TNFa, or IL-6 synthesis was dose-dependent (P ≦ .0001). At a twofold molar excess, IL-lra inhibited IL-1-induced IL-1 or TNFa synthesis by 50% (P < .01); an equimolar concentration of IL-lra inhibited synthesis of these two cytokines by over 20% (P < .05). A 10-fold molar excess of IL-lra over IL-lb reduced IL-lb-induced IL-la by 95% (P = .01) and IL-la-induced IL-1b by 73% (P < .01). In elutriated monocytes, a 10-fold molar excess of IL-lra reduced IL-lb-induced IL-la by 82% (P < .05), TNFa by 64% (P = .05), and IL-6 by 47% (P < .05). (Granowitz et al., 1992)
Rilonacept (IL-1 Trap, Arcalyst) blocks IL-1 signaling:
The titration curve of IL-1 trap in the presence of 10 pM IL-1β shows an IC50 of 6.5 pM, which corresponds to a calculated KD of 1.5 pM (This affinity is 100 times higher than that of the soluble single component receptor IL-1RI (Economides et al., 2003).

References:
Adachi, O., Kawai, T., Takeda, K., et al. (1998), Targeted disruption of the MyD88 gene results in loss of IL-1- and IL-18-mediated function. Immunity 9: 143-150,
Alten, R., Gram, H., Joosten, L.A., et al. (2008), The human anti-IL-1 beta monoclonal antibody ACZ885 is effective in joint inflammation models in mice and in a proof-of-concept study in patients with rheumatoid arthritis. Arthritis Res Ther 10: R67, 10.1186/ar2438
Arend, W.P., Welgus, H.G., Thompson, R.C., et al. (1990), Biological properties of recombinant human monocyte-derived interleukin 1 receptor antagonist. J Clin Invest 85: 1694-1697, 10.1172/jci114622
Dhimolea, E. (2010), Canakinumab. MAbs 2: 3-13,
Dripps, D.J., Brandhuber, B.J., Thompson, R.C., et al. (1991), Interleukin-1 (IL-1) receptor antagonist binds to the 80-kDa IL-1 receptor but does not initiate IL-1 signal transduction. J Biol Chem 266: 10331-10336,
Economides, A.N., Carpenter, L.R., Rudge, J.S., et al. (2003), Cytokine traps: multi-component, high-affinity blockers of cytokine action. Nat Med 9: 47-52, 10.1038/nm811
Granowitz, E.V., Clark, B.D., Vannier, E., et al. (1992), Effect of interleukin-1 (IL-1) blockade on cytokine synthesis: I. IL-1 receptor antagonist inhibits IL-1-induced cytokine synthesis and blocks the binding of IL-1 to its type II receptor on human monocytes. Blood 79: 2356-2363,
Lye, E., Dhanji, S., Calzascia, T., et al. (2008), IRAK-4 kinase activity is required for IRAK-4-dependent innate and adaptive immune responses. Eur J Immunol 38: 870-876, 10.1002/eji.200737429
Lye, E., Mirtsos, C., Suzuki, N., et al. (2004), The role of interleukin 1 receptor-associated kinase-4 (IRAK-4) kinase activity in IRAK-4-mediated signaling. J Biol Chem 279: 40653-40658, 10.1074/jbc.M402666200
McIntyre, K.W., Stepan, G.J., Kolinsky, K.D., et al. (1991), Inhibition of interleukin 1 (IL-1) binding and bioactivity in vitro and modulation of acute inflammation in vivo by IL-1 receptor antagonist and anti-IL-1 receptor monoclonal antibody. J Exp Med 173: 931-939,
Medzhitov, R., Preston-Hurlburt, P., Kopp, E., et al. (1998), MyD88 is an adaptor protein in the hToll/IL-1 receptor family signaling pathways. Mol Cell 2: 253-258,
Picard, C., Puel, A., Bonnet, M., et al. (2003), Pyogenic bacterial infections in humans with IRAK-4 deficiency. Science 299: 2076-2079, 10.1126/science.1081902
Shuck, M.E., Eessalu, T.E., Tracey, D.E., et al. (1991), Cloning, heterologous expression and characterization of murine interleukin 1 receptor antagonist protein. Eur J Immunol 21: 2775-2780, 10.1002/eji.1830211119
Suzuki, N., Suzuki, S., Duncan, G.S., et al. (2002), Severe impairment of interleukin-1 and Toll-like receptor signalling in mice lacking IRAK-4. Nature 416: 750-756, 10.1038/nature736